Mir188 (MGI:MGI:2676852)
Organism: Mus musculus
Type: Gene Ontology causal activity model

Annotated activities:
- Mir188 acts causally upstream of or within regulation of osteoblast differentiation [direct assay: PMID 25751060]
- Mir188 acts causally upstream of or within regulation of gene expression [mutant phenotype: PMID 25751060]
- Mir188 acts causally upstream of or within regulation of fat cell differentiation [mutant phenotype: PMID 25751060]
- Mir188 acts causally upstream of or within ossification [direct assay: PMID 25751060]
- Mir188 acts causally upstream of or within bone marrow development [direct assay: PMID 25751060]